Metabolic alterations in AML blasts
The Induction of a Permissive Environment to Promote T Cell Immune Evasion in Acute Myeloid Leukemia: The Metabolic Perspective. Dimitrios Mougiakakos. Front Oncol. 2019;9:1166. PMC6851227, Figure 1

Metabolic alterations in AML blasts. This schematic overview summarizes the bioenergetic rewiring in AML blasts. The black cycles represent key metabolic enzymes. Identified genetic aberrations and/or microenvironmental components that promote (+, green) or suppress (-, red) metabolic pathways in AML blasts are numbered 1–5 and can be found in the upper right box. Affected pathways, metabolic products, or enzymes are labeled with the according number. glu, glucose; gln, glutamine; glu-6-P, glucose-6-phosphate; fru-6-P, fructose-6-phosphate; α-KG, α-ketoglutarate; 2-HG, 2-hydroxyglutarate; ROS, reactive oxygen species; HK2, hexokinase 2; PFK, phosphofructokinase; G6PD, glucose-6-phosphate dehydrogenase; PK, pyruvate kinase; LDHA, lactate dehydrogenase A; PDH, pyruvate dehydrogenase; CS, citrate synthase; IDH, isocitrate dehydrogenase; GLS, glutaminase; mTOR, mammalian target of rapamycin; PPP, pentose phosphate pathway; TCA, tricarboxylic acid cycle; OXPHOS, oxidative phosphorylation.

Text mining of the figure suggests these Homo sapiens genes: GLS, IDH1, HK2, G6PD, MTOR, LDHA, CS
